Organism: Pseudomonas aeruginosa PAO1
Location: Cytoplasmic
General function: biosynthetic process
Specific function: catalytic activity, pyridoxal phosphate binding

Gene Ontology:
Function: catalytic activity; pyridoxal phosphate binding
Process: biosynthetic process

Protein: probable aminotransferase (PA3798); also called ybdL